lrpA regulon
Mycobacterium tuberculosis H37Rv, CoryneRegNet 7

Regulator gene: Rv3291c, transcriptional regulator LrpA

Activated targets (1):
- lat (Rv3290c), L-lysine-epsilon aminotransferase: experimental (Minch et al. 2015), PMID 25581030
